Perspectives on miRNAs Targeting DKK1 for Developing Hair Regeneration Therapy
Perspectives on miRNAs Targeting DKK1 for Developing Hair Regeneration Therapy. Dimitri Papukashvili, et al. Cells. 2021 Nov;10(11):2957. PMC8616136, F4

Illustration of potential implication of miRNAs on telogen to anagen transition. miR-31, miR-103/107, miR-203, and miR-218 regulate DKK1 levels and activate the Wnt/β-catenin signaling pathway, which influences telogen to anagen transition. Abbreviations: DKK1, dickkopf-related protein 1. * Indirect inhibition of DKK1 [].
